Reaction: (11Z,14Z,17Z)-eicosatrienoate (MNXM1108488) + ACP (MNXM740696) = EICOSATRIENOYL-ACP (MNXM511714) + H2O (WATER)
Not balanced or not checked.
Compounds:
- (11Z,14Z,17Z)-eicosatrienoate (MNXM1108488; chebi:77223), C20H33O2, charge -1, SMILES CC/C=C\C/C=C\C/C=C\CCCCCCCCCC(=O)[O-]
- ACP (MNXM740696; seedM:cpd11493)
- EICOSATRIENOYL-ACP (MNXM511714; seedM:cpd26995)
- H2O (WATER; mnx:WATER), H2O, charge 0, SMILES [H]O[H]

The same reaction in each source database:
- ModelSEED: H2O + EICOSATRIENOYL-ACP = H+ + ACP + ETA

Names: RXN-12998.c; oleoyl-[acyl-carrier-protein] hydrolase
EC numbers: 3.1.2.14 (oleoyl-[acyl-carrier-protein] hydrolase)
Source identifiers: ModelSEED rxn23301
MetaNetX MNXR176550
